Curated chemical-gene interactions, Comparative Toxicogenomics Database
Organism: Homo sapiens

The compound binds to protein:
- CHRM4 (PMID 16709648)

Interactions in context:
- [WIN 62577 co-treated with Quinuclidinyl Benzilate] inhibits the reaction [the compound binds to CHRM4 protein] (PMID 16709648)

Compound: xanomeline (MeSH C075257)
